MNXR111092: 6-deoxotyphasterol,NADPH---hemoprotein reductase:oxygen oxidoreductase (typhasterol-forming)

Reaction: 2 [Reduced NADPH---hemoprotein reductase] + 6-Deoxotyphasterol + 2 O2 = 2 [Oxidized NADPH---hemoprotein reductase] + Typhasterol + 3 H2O
Not balanced or not checked.
Compounds:
- [Reduced NADPH---hemoprotein reductase] (MNXM728239; keggC:C03024)
- 6-Deoxotyphasterol (MNXM732429; keggC:C15801), C28H50O3, charge 0, SMILES CC(C)[C@H](C)[C@@H](O)[C@H](O)[C@@H](C)[C@H]1CCC2[C@@H]3CC[C@H]4C[C@H](O)CC[C@]4(C)[C@H]3CC[C@@]21C
- O2 (MNXM735438; chebi:15379), O2, charge 0, SMILES O=O
- [Oxidized NADPH---hemoprotein reductase] (MNXM729103; keggC:C03161)
- Typhasterol (MNXM741027; keggC:C15793), C28H48O4, charge 0, SMILES CC(C)[C@H](C)[C@@H](O)[C@H](O)[C@@H](C)[C@H]1CCC2[C@@H]3CC(=O)[C@H]4C[C@H](O)CC[C@]4(C)[C@H]3CC[C@@]21C
- H2O (WATER; mnx:WATER), H2O, charge 0, SMILES [H]O[H]
EC numbers: 1.14.14.179 (brassinosteroid 6-oxygenase)

The same reaction in each source database:
- KEGG R07458 (6-deoxotyphasterol,NADPH---hemoprotein reductase:oxygen oxidoreductase (typhasterol-forming)): 6-Deoxotyphasterol + 2 Oxygen + 2 [Reduced NADPH---hemoprotein reductase] <=> Typhasterol + 3 H2O + 2 [Oxidized NADPH---hemoprotein reductase]
